One subsystem of iCN900, a genome-scale metabolic model of Clostridioides difficile 630: 26 reactions and 23 genes.

- ATP + D-Fructose 1-phosphate → ADP + D-Fructose 1,6-bisphosphate + H+ in the cytosol. Fructose-1-phosphate kinase (EC 2.7.1.56), encoded by fruK [CD630_22700].
- D-Fructose 1,6-bisphosphate + H2O → D-Fructose 6-phosphate + Phosphate in the cytosol. Fructose-bisphosphatase (EC 3.1.3.11), encoded by fbp [CD630_11910].
- D-Fructose 6-phosphate + UTP → D-Fructose 1,6-bisphosphate + H+ + UDP in the cytosol. UTP:D-fructose-6-phosphate 1-phosphotransferase EC:2.7.1.11, encoded by CD630_31100 or pfkA [CD630_33950].
- D-Fructose 1,6-bisphosphate ⇌ Dihydroxyacetone phosphate + Glyceraldehyde 3-phosphate in the cytosol. Fructose-bisphosphate aldolase (EC 4.1.2.13), encoded by fba [CD630_04030] or CD630_31350.
- L-Fuculose 1-phosphate ⇌ Dihydroxyacetone phosphate + L-Lactaldehyde in the cytosol. L-fuculose 1-phosphate aldolase (EC 4.1.2.17), encoded by CD630_00450 or CD630_22770.
- Sedoheptulose 1,7-bisphosphate ⇌ Dihydroxyacetone phosphate + D-Erythrose 4-phosphate in the cytosol. Sedoheptulose 1,7-bisphosphate D-glyceraldehyde-3-phosphate-lyase (EC 4.1.2.13), encoded by fba [CD630_04030] or CD630_31350.
- Glyceraldehyde 3-phosphate + Sedoheptulose 7-phosphate → D-Erythrose 4-phosphate + D-Fructose 6-phosphate in the cytosol. Transaldolase (EC 2.2.1.2), encoded by tal [CD630_23290] or CD630_21100 or CD630_31060.
- D-Fructose 6-phosphate + ITP → D-Fructose 1,6-bisphosphate + H+ + IDP in the cytosol. ID6P, encoded by CD630_31100 or pfkA [CD630_33950].
- D-Mannose 6-phosphate ⇌ D-Fructose 6-phosphate in the cytosol. Mannose-6-phosphate isomerase (EC 5.3.1.8), encoded by pmi [CD630_24910].
- CTP + D-Fructose 6-phosphate → CDP + D-Fructose 1,6-bisphosphate + H+ in the cytosol. CD6P, encoded by CD630_31100 or pfkA [CD630_33950].
- ATP + D-Fructose 6-phosphate → ADP + D-Fructose 1,6-bisphosphate + H+ in the cytosol. Phosphofructokinase (EC 2.7.1.11), encoded by CD630_31100 or pfkA [CD630_33950].
- NAD+ + D-Sorbitol 6-phosphate → D-Fructose 6-phosphate + H+ + NADH in the cytosol. Sorbitol-6-phosphate dehydrogenase (EC 1.1.1.140), encoded by srlD [CD630_07680].
- ATP + D-Galactose → ADP + D-Galactose 6-phosphate + H+ in the cytosol. A6PAG, encoded by CD630_22360.
- ATP + D-Mannose → ADP + H+ + D-Mannose 6-phosphate in the cytosol. Hexokinase (D-mannose:ATP) (EC 2.7.1.1, 2.7.1.7), encoded by CD630_22360.
- D-Mannose 6-phosphate → D-Mannose 1-phosphate in the cytosol. Phosphomannomutase (EC 5.4.2.8), encoded by pgmA [CD630_27800].
- GDP + H+ + D-Mannose 1-phosphate → GDP-D-mannose + Phosphate in the cytosol. Mannose-1-phosphate guanylyltransferase (GDP) (EC 2.7.7.22), encoded by manC [CD630_27790].
- GTP + H+ + D-Mannose 1-phosphate → GDP-D-mannose + Diphosphate in the cytosol. Mannose 1 phosphate guanylyltransferase (EC 2.7.7.13), encoded by manC [CD630_27790].
- ATP + Beta D-Galactose → ADP + D-Galactose 6-phosphate + H+ in the cytosol. A6PAG2, encoded by CD630_22360.
- ATP + Sedoheptulose 7-phosphate → ADP + H+ + Sedoheptulose 1,7-bisphosphate in the cytosol. Phosphofructokinase (s7p) (EC 2.7.1.11), encoded by CD630_31100 or pfkA [CD630_33950].
- Alpha D-glucose → D-Fructose in the cytosol. DGAK, encoded by CD630_27100.
- ATP + D-Fructose → ADP + D-Fructose 6-phosphate + H+ in the cytosol. Hexokinase (D-fructose:ATP) (EC 2.7.1.1, 2.7.1.4), encoded by scrK [CD630_18060].
- NAD+ + D-Sorbitol ⇌ D-Fructose + H+ + NADH in the cytosol. D sorbitol dehydrogenase  D fructose producing (EC 1.1.1.14, 1.1.1.15), encoded by CD630_04900 or CD630_23230 or ansB [CD630_25160].
- D-Mannitol 1-phosphate + NAD+ → D-Fructose 6-phosphate + H+ + NADH in the cytosol. Mannitol-1-phosphate 5-dehydrogenase (EC 1.1.1.17), encoded by mtlD [CD630_23310].
- Alpha-D-Galactose 1-phosphate + H+ + UTP → Diphosphate + UDPgalactose in the cytosol. Galactose 1 phosphate uridylyltransferase (EC 2.7.7.10, 2.7.7.64), encoded by CD630_13400.
- D-Fructose 1-phosphate → Dihydroxyacetone phosphate + D-Glyceraldehyde in the cytosol. D Fructose 1 phosphate D glyceraldehyde 3 phosphate lyase (EC 4.1.2.13), encoded by fba [CD630_04030] or CD630_31350.
- ATP + Beta-D-fructose → ADP + D-Fructose 6-phosphate + H+ in the cytosol. ABFPT2, no gene assigned.

Genes: pgmA, fruK, CD630_31100, pfkA, srlD, manC, CD630_22360, fbp, tal, CD630_21100, CD630_31060, scrK, fba, CD630_31350, CD630_00450, CD630_22770, CD630_27100, pmi, mtlD, CD630_04900, CD630_23230, ansB, CD630_13400

Subsystem: Fructose and mannose metabolism